Dpf3 (MGI:MGI:1917377)
GO-CAM causal activity model. Organism: Mus musculus.

Other statements:
- Dpf3 (part of nBAF complex) [direct assay: PMID 23785148]